Reaction: an N-acylneuraminate (MNXM731944) + phosphate (MNXM9) = an N-acylneuraminate 9-phosphate (MNXM733301) + H2O (WATER)
Not balanced or not checked.
Compounds:
- an N-acylneuraminate (MNXM731944; chebi:60073), C10H15NO9*, charge -1, SMILES [*]C(=O)N[C@H]1[C@H]([C@H](O)[C@H](O)CO)OC(O)(C(=O)[O-])C[C@@H]1O
- phosphate (MNXM9; chebi:43474), HO4P, charge -2, SMILES [H]OP(=O)([O-])[O-]
- an N-acylneuraminate 9-phosphate (MNXM733301; chebi:57537), C10H14NO12P*, charge -3, SMILES [*]C(=O)N[C@H]1[C@H]([C@H](O)[C@H](O)COP(=O)([O-])[O-])OC(O)(C(=O)[O-])C[C@@H]1O
- H2O (WATER; mnx:WATER), H2O, charge 0, SMILES [H]O[H]

The same reaction in each source database:
- KEGG: N-Acylneuraminate 9-phosphate + H2O <=> N-Acylneuraminate + Orthophosphate
- Rhea: an N-acylneuraminate 9-phosphate + H2O = an N-acylneuraminate + phosphate

Names: N-acylneuraminate-9-phosphate phosphohydrolase; N-acylneuraminate-9-phosphatase
EC numbers: 3.1.3.29 (N-acylneuraminate-9-phosphatase)
Source identifiers: KEGG R02597, Rhea 13057
MetaNetX MNXR147713
